IscR regulon
Pseudomonas syringae pv. tomato str. DC3000, RegPrecise 3

Biological process: Iron-sulfur cluster biogenesis
Effector: Iron-sulfur cluster redox state
Regulator family: Rrf2
Regulator locus tag: PSPTO1422
Regulog: IscR - Pseudomonadaceae
Regulator type: Transcription factor
Regulation mode: activator (repressor)
Size: 9 genes in 2 operons
Method: comparative genomics reconstruction; positions are relative to the first gene's start codon

Regulated operons:
- erpA. Site: ATAGTTGACCGATTTTCTAGGAGAA at -93 (score 6.9). Genes: erpA (PSPTO0605): ErpA, essential respiratory protein A / probable iron binding protein from the HesB_IscA_SufA family.
- iscR-iscS-iscU-iscA-hscB-hscA-fdx-yfhJ. Site: ATAGTTGACTAATTTGCTCGGGAAT at -65 (score 7.1). Genes: iscR (PSPTO1422): Iron-sulfur cluster regulator IscR; iscS (PSPTO1423): Cysteine desulfurase (EC 2.8.1.7), IscS subfamily; iscU (PSPTO1424): Iron-sulfur cluster assembly scaffold protein IscU; iscA (PSPTO1425): Iron binding protein IscA for iron-sulfur cluster assembly; hscB (PSPTO1426): Chaperone protein HscB; hscA (PSPTO1427): Chaperone protein HscA; fdx (PSPTO1428): ferredoxin, 2Fe-2S type, ISC system; yfhJ (PSPTO1429): putative Fe-S cluster assembly protein.
